Pathway figure: miRNA participation in TGFB signaling pathway in systemic sclerosis
Paper: MicroRNAs Regulating Signaling Pathways: Potential Biomarkers in Systemic Sclerosis. Yisha Li, et al. Genomics Proteomics Bioinformatics. 2015 Aug;13(4):234-241. PMC4610971, F1
Candidate Mus musculus genes, from OCR of the figure and alias matching: Smad7, Smad2, Smad3, Smad4, Mir146

Caption: miRNA participation in TGF-β signaling pathway in systemic sclerosis
